Pathway figure: Cellular and molecular mechanisms implicated in regulating the balance between tolerance and rejection in the mouse liver transplant model
Paper: Liver Transplantation in the Mouse: Insights Into Liver Immunobiology, Tissue Injury and Allograft Tolerance. Shinichiro Yokota, et al. Liver Transpl. ;22(4):536-546. PMC4811737, F1
Possible Homo sapiens genes, matched automatically to the figure's text: IFNG, FAS, CD86, CD80
Possible Mus musculus genes, matched automatically to the figure's text: Ifng, Fasl, Fas, Cd86, Cd80

Caption: Cellular and molecular mechanisms implicated in regulating the balance between tolerance and rejection in the mouse liver transplant model. Donor-derived cells, such as dendritic cells (DC) are found in lymphoid tissues in long-surviving, fully allogeneic mouse liver transplant recipients. Donor-derived DC and NKT cells, but not Kupffer cells, have been reported to play an important role in the establishment of mouse liver transplant tolerance. Enhanced production of IL-12 by donor DC (as the result of Flt3L administration to the liver donor) or exogenous IL-2 can promote cytotoxic T lymphocytes (CTL) and leads to graft rejection. The transmembrane adaptor protein DNAX-activating protein of 12kDa (DAP12) expression by the allograft appears to be a critical molecule that regulates the induction of liver transplant tolerance since its absence results in enhanced host CTL and reduced regulatory T cells. Similarly, IFNγ signaling appears to be required for mouse liver allograft acceptance; host-derived IFNγ induces programed death ligand-1 (PD-L1) up-regulation on donor-derived stellate cells that in turn, promote apoptosis of graft-infiltrating CTLs. The Fas/FasL pathway also appears to play a critical role in mouse liver transplant tolerance, but the exact mechanisms have not yet been elucidated.
